Drug: Bevantolol hydrochloride (JAN/USAN)
KEGG drug D01369
Also called: Calvan (TN); Vantol (TN)

## Properties
* Formula: C20H27NO4. HCl
* Exact mass: 381.1707
* Mol weight: 381.89

## Efficacy
* Antiarrhythmic, Antihypertensive, Vasodilator, alpha1 and beta1-Adrenergic receptor antagonist, Calcium channel blocker

## Targets
* ADRB1
* ADRA1
* CACNA1-L

## Pathways of the targets
* Calcium signaling pathway (hsa04020)
* Neuroactive ligand-receptor interaction (hsa04080)
* Cardiac muscle contraction (hsa04260)
* Adrenergic signaling in cardiomyocytes (hsa04261)
* Vascular smooth muscle contraction (hsa04270)

## Class
* Cardiovascular agent
* DG01466  Adrenergic receptor antagonist
* DG03180  alpha1 and beta-Adrenergic receptor antagonist
* DG03231  Antihypertensive
* DG03180  alpha1 and beta-Adrenergic receptor antagonist

## Classification
* Anatomical Therapeutic Chemical (ATC) classification > C CARDIOVASCULAR SYSTEM > C07 BETA BLOCKING AGENTS > C07A BETA BLOCKING AGENTS > C07AB Beta blocking agents, selective > C07AB06 Bevantolol
* Therapeutic category of drugs in Japan > 2  Agents affecting individual organs > 21  Cardiovascular agents > 214  Antihypertensives > 2149  Others
* Drug groups > Cardiovascular agent > DG01466  Adrenergic receptor antagonist > DG03180  alpha1 and beta-Adrenergic receptor antagonist
* Drug groups > Cardiovascular agent > DG03231  Antihypertensive > DG03180  alpha1 and beta-Adrenergic receptor antagonist
* Target-based classification of drugs > G Protein-coupled receptors > Rhodopsin family > Adrenaline > ADRA1
* Target-based classification of drugs > G Protein-coupled receptors > Rhodopsin family > Adrenaline > ADRB1
* Target-based classification of drugs > Ion channels > Voltage-gated ion channels > Calcium channels > CACNA1-L

## Comment
* anti-anginal
* Therapeutic category: 2149
* ATC code: C07AB06
* Product: D01369<JP>

## Cross-references
* CAS: 42864-78-8
* PubChem: 7848432
* ChEBI: 31282
* LigandBox: D01369
* J-GLOBAL: J521.603F
